Reactions of EC class 2.7 outside named pathways (BKMS-react)

-  (EC 2.7): Phosphatidylethanolamine + alpha-D-Man-(1->2)-alpha-D-Man6P(EtN)-(1->2)-alpha-D-Man-(1->6)-alpha-D-Man2P(EtN)-(1->4)-alpha-D-GlcN-(1->6)-Ino(acyl)-P <=> 1,2-Diacyl-sn-glycerol + alpha-D-Man-(1->2)-alpha-D-Man6P(EtN)-(1->2)-alpha-D-Man6P(EtN)-(1->6)-alpha-D-Man2P(EtN)-(1->4)-alpha-D-GlcN-(1->6)-Ino(acyl)-P
   note: natural substrates, generic
   ids: KEGG R05924
-  (EC 2.7): alpha-D-Man-(1->6)-alpha-D-Man-(1->4)-alpha-D-GlcN-(1->6)-Ino(acyl)-P + Phosphatidylethanolamine <=> alpha-D-Man-(1->6)-alpha-D-Man2P(EtN)-(1->4)-alpha-D-GlcN-(1->6)-Ino(acyl)-P + 1,2-Diacyl-sn-glycerol
   note: natural substrates, generic
   ids: